Predicted human protein complexes, hu.MAP 2.0, confidence level 4 of 5 (1 is the highest)

Complex 00578: C9orf78, CHMP2A, CHMP2B, STK24, VTA1
Complex 00580: TNFSF8, DCBLD1, CDON
Complex 00581: SETD1B, ASH2L, CXXC1, RBBP5
Complex 00582: PTPN21, RHPN1
Complex 00583: SUMO1, RCC1
Complex 00586: TOM1L2, SSRP1, RPAIN, POLD1, PARP1, RPA4, RPA2, RPA1, RPA3, XPC
Complex 00587: CDK12, SCAF4, CCNK
Complex 00589: EGFL7, EGFL8
Complex 00590: PCDHGB3, PCDHGB5, PCDHGB4
Complex 00591: FOXD4L6, HSPBAP1, CGRRF1, FOXD2
Complex 00598: AMMECR1, GNB1L
Complex 00599: TREX2, KLK9, FCF1
Complex 00600: DYNC1I1, DYNLT3
Complex 00604: PPP1R13B, TP53BP2, RASSF7, RASSF8, CEBPB, SPARC
Complex 00607: SLC2A12, ORMDL3, SPRY4
Complex 00610: DHX37, RIOX1, NOP56
Complex 00612: PMAIP1, BCL2L2, BAK1, MCL1, BBC3, BAX
Complex 00613: ANKRD12, TRARG1, SGPL1
Complex 00618: SIPA1L2, USP54, CEP78, LZTS2, ALMS1
Complex 00624: NKIRAS1, SLAMF1, GK2
Complex 00628: DNAJC5, PTGFR
Complex 00629: LRRC39, CETN2, CETN3, NINL, POC5
Complex 00631: MAK16, WDR74
Complex 00637: KCTD9, NRP1
Complex 00645: FLYWCH2, NR1H4, RXRB
Complex 00647: DYNLL1, FBXO30, KANK1
Complex 00649: SDR9C7, ZIC1
Complex 00652: KLHDC3, DIDO1, BRAP, CUL2, RIF1
Complex 00653: CHCHD10, ZNF579, KLF13, BNC2, CHCHD2P9
Complex 00654: CARD19, MTX2
Complex 00655: PMM2, PMM1, PKLR
Complex 00659: DDX28, DDX4, UBR5
Complex 00660: CD99L2, TRIP12, CAPNS1, CAPN1, RP9
Complex 00664: HSD17B14, NEDD8, PARK7, NIT1, GLUL, PUDP, ITPA, ACY1, GCK
Complex 00666: TMEM120A, SLC35F2, BRIP1, USP30, POMK
Complex 00667: L3MBTL3, SAMD13, SHANK3, PRMT2, SAMD1, USP51
Complex 00669: SELENBP1, DOLPP1, MMACHC, TRMT5, OFCC1
Complex 00674: KLHL40, DUSP11, KLHL41, CEP85L, ZNF81
Complex 00676: CXorf58, HOXA1, ZMIZ2
Complex 00678: ARL6IP5, HTR3E